MNXR173767: N-hydroxy-L-tryptophan,NADPH:oxygen oxidoreductase (N-hydroxylating)

Reaction: H(+) + N-hydroxy-L-tryptophan + O2 + NADPH = N,N-dihydroxy-L-tryptophan + NADP(+) + H2O
Mass and charge balanced.
Compounds:
- H(+) (MNXM1; mnx:PROTON), H, charge 1, SMILES [H+]
- N-hydroxy-L-tryptophan (MNXM2703; chebi:58728), C11H11N2O3, charge -1, SMILES O=C([O-])[C@H](CC1=CNC2=C1C=CC=C2)NO
- O2 (MNXM735438; chebi:15379), O2, charge 0, SMILES O=O
- NADPH (MNXM738702; chebi:57783), C21H26N7O17P3, charge -4, SMILES NC(=O)C1=CN([C@@H]2O[C@H](COP(=O)([O-])OP(=O)([O-])OC[C@H]3O[C@@H](N4C=NC5=C4N=CN=C5N)[C@H](OP(=O)([O-])[O-])[C@@H]3O)[C@@H](O)[C@H]2O)C=CC1
- N,N-dihydroxy-L-tryptophan (MNXM2696; chebi:58729), C11H11N2O4, charge -1, SMILES O=C([O-])[C@H](CC1=CNC2=C1C=CC=C2)N(O)O
- NADP(+) (MNXM5; chebi:58349), C21H25N7O17P3, charge -3, SMILES NC(=O)C1=CC=C[N+]([C@@H]2O[C@H](COP(=O)([O-])OP(=O)([O-])OC[C@H]3O[C@@H](N4C=NC5=C4N=CN=C5N)[C@H](OP(=O)([O-])[O-])[C@@H]3O)[C@@H](O)[C@H]2O)=C1
- H2O (WATER; mnx:WATER), H2O, charge 0, SMILES [H]O[H]
EC numbers: 1.14.13.125 (Transferred entry: 1.14.14.156)

The same reaction in each source database:
- ModelSEED rxn16427 (N-hydroxy-L-tryptophan,NADPH:oxygen oxidoreductase (N-hydroxylating); CYP79B1; CYP79B2; CYP79B3; L-tryptophan,NADPH:oxygen oxidoreductase (N-hydroxylating); N-hydroxy-L-tryptophan N-monooxygenase; R09584; tryptophan N-hydroxylase): NADPH + O2 + H+ + N-Hydroxy-L-tryptophan = H2O + NADP + N,N-Dihydroxy-L-tryptophan
- ModelSEED rxn22368 (tryptophan N-hydroxylase; CYP79B1; CYP79B2; CYP79B3; L-tryptophan,NADPH:oxygen oxidoreductase (N-hydroxylating); N-hydroxy-L-tryptophan N-monooxygenase; N-hydroxy-L-tryptophan,NADPH:oxygen oxidoreductase (N-hydroxylating); RXN-12062.d): NADPH + O2 + H+ + N-Hydroxy-L-tryptophan = H2O + NADP + N,N-Dihydroxy-L-tryptophan
